MNXR177981: alkyl cysteine lyase

Reaction: pyruvate (MNXM23) + Alkyl-Thiols (MNXM491195) + NH4(+) (MNXM729302) = S-Alkyl-L-Cysteines (MNXM681253) + H2O (WATER)
Not balanced or not checked.
EC numbers: 4.4.1.6 (Transferred entry: 4.4.1.13)

The same reaction in each source database:
- ModelSEED rxn27095 (alkyl cysteine lyase; S-ALKYLCYSTEINE-LYASE-RXN.c; S-alkyl-L-cysteinase; S-alkyl-L-cysteine alkyl-thiol-lyase (deaminating, pyruvate-forming); S-alkyl-L-cysteine alkylthiol-lyase (deaminating); S-alkyl-L-cysteine lyase; S-alkyl-L-cysteine sulfoxide lyase; S-alkylcysteinase; S-alkylcysteine lyase; alkylcysteine lyase): H2O + S-Alkyl-L-Cysteines = NH3 + Pyruvate + Alkyl-Thiols
- ModelSEED rxn42398: H2O + S-Alkyl-L-Cysteines = Pyruvate + NH4+ + Alkyl-Thiols
